nuclear polyadenylated RNA-binding protein 3
KEGG ortholog K15561
Symbol: NAB3

[Functional classification]
- KEGG Orthology (KO) > Brite Hierarchies > Protein families: genetic information processing > Transcription machinery
- Transcription machinery > Eukaryotic type > RNA polymerase II system > Other transcription-related factors > Transcription termination factor

[Genes in model organisms]
- Saccharomyces cerevisiae (budding yeast): NAB3

[References]
- Arigo JT et al. Regulation of yeast NRD1 expression by premature transcription termination. Mol Cell 21:641-51 (2006) doi:10.1016/j.molcel.2006.02.005
- Sugimoto K et al. Dosage suppressors of the dominant G1 cyclin mutant CLN3-2: identification of a yeast gene encoding a putative RNA/ssDNA binding protein. Mol Gen Genet 248:712-8 (1995) PMID:7476874
